# BRCC E3 ubiquitin ligase complex
Organism: Homo sapiens
Complex Portal accession: CPX-955
Also called: BRCA1-BRCA2- containing complex.

A Ubc5-dependent E3 ubiquitin ligase complex involved in DNA repair, potentially by regulating factors involved in the process. It has a defined substrate specificity, with a strong preference for the nucleosome core histones H2A, H2B, H3 and H4. It co-localizes with, and efficiently ubiquitylates, the histone variant H2AX at sites of DNA damage.

Properties: After treatment with DNA damaging agents, BRCA1 is phosphorylated and there is an increased association with RAD51, linking the complex to DNA damage repair. The RAD51 subunit is more weakly associated with BRCC than are other core subunits.

Gene Ontology: cellular response to ionizing radiation (GO:0071479); ubiquitin protein ligase activity (GO:0061630); nucleus (GO:0005634); regulation of DNA damage checkpoint (GO:2000001); nuclear ubiquitin ligase complex (GO:0000152)

Components:
- BRCA1 (Breast cancer type 1 susceptibility protein, UniProt P38398)
- BRCC3 (Lys-63-specific deubiquitinase BRCC36, UniProt P46736)
- BRCA2 (Breast cancer type 2 susceptibility protein, UniProt P51587)
- RAD51 (DNA repair protein RAD51 homolog 1, UniProt Q06609)
- BARD1 (BRCA1-associated RING domain protein 1, UniProt Q99728)
- BABAM2 (BRISC and BRCA1-A complex member 2, UniProt Q9NXR7)

Disease: Breast cancer (EFO_0000305): A common malignancy originating from breast epithelial tissue. Breast neoplasms can be distinguished by their histologic pattern. Invasive ductal carcinoma is by far the most common type. Breast cancer is etiologically and genetically heterogeneous. Important genetic factors have been indicated by familial occurrence and bilateral involvement. Mutations at more than one locus can be involved in different families or even in the same case. . Mutations in BRCA1 are thought to be responsible for 45% of inherited breast cancer. Moreover, BRCA1 carriers have a 4-fold increased risk of colon cancer, whereas male carriers face a 3-fold increased risk of prostate cancer. Cells lacking BRCA1 show defects in DNA repair by homologous recombination.
EC: 3.4.19.12, 2.3.2.27
PDB structures: 1jm7, 1n0w
hu.MAP: huMAP3_00528.1
Evidence: biological system reconstruction evidence based on inference from background scientific knowledge used in manual assertion (ECO:0005547)
References: PMID 16707425, PMID 12485996, PMID 24832651, PMID 14636569, PMID 12442171